Organism: Salmonella paratyphi A (strain AKU_12601)

Member: Lipopolysaccharide core heptose(II)-phosphate phosphatase, gene ais (SSPA0531), UniProt B5BCP9, EC 3.1.3.-
  Location: Periplasm
  Function: Catalyzes the dephosphorylation of heptose(II) of the outer membrane lipopolysaccharide core.
  Evidence for the pathway: by sequence model

Pathway: lipopolysaccharide metabolism (bacterial outer membrane biogenesis) in Salmonella paratyphi A (strain AKU_12601).
